# chromatin assembly factor 1 subunit B
KEGG ortholog K10751
Symbol: CHAF1B

## Functional classification
- KEGG Orthology (KO) > Brite Hierarchies > Protein families: genetic information processing > Chromosome and associated proteins
- Chromosome and associated proteins > Eukaryotic type > Nucleosome assembly factors > Histone chaperones > CAF-1

## Genes in model organisms
- Homo sapiens (human): CHAF1B
- Mus musculus (house mouse): Chaf1b
- Drosophila melanogaster (fruit fly): Caf1-105
- Caenorhabditis elegans (nematode): chaf-2
- Saccharomyces cerevisiae (budding yeast): CAC2
- Arabidopsis thaliana (thale cress): FAS2
- Rattus norvegicus (rat): Chaf1b
- Danio rerio (zebrafish): chaf1b
- Schizosaccharomyces pombe (fission yeast): pcf2
- Oryza sativa japonica (Japanese rice): FAS2

## References
- Martini E et al. Recruitment of phosphorylated chromatin assembly factor 1 to chromatin after UV irradiation of human cells. J Cell Biol 143:563-75 (1998) PMID:9813080
